Curated chemical-gene interactions, Comparative Toxicogenomics Database (part 10 of 50)
Organism: Mus musculus

- Estradiol promotes the reaction [the compound results in increased expression of HOXA9 mRNA] (PMID 16977382)
- (+)-JQ1 compound inhibits the reaction [the compound results in increased expression of HP mRNA] (PMID 25890327)
- [Quercetin co-treated with the compound] results in increased expression of HP mRNA (PMID 38823456)
- [Selenium deficiency co-treated with 4-(benzo(b)thiophen-2-yl)-3-bromo-5-hydroxydihydrofuran-2(3H)-one co-treated with the compound] results in increased expression of HPGDS mRNA (PMID 21669866)
- [Selenium deficiency co-treated with 4-(benzo(b)thiophen-2-yl)-3-bromo-5-hydroxydihydrofuran-2(3H)-one co-treated with the compound] results in increased expression of HPGDS protein (PMID 21669866)
- [Selenium deficiency co-treated with parthenolide co-treated with the compound] results in increased expression of HPGDS mRNA (PMID 21669866)
- [Selenium deficiency co-treated with parthenolide co-treated with the compound] results in increased expression of HPGDS protein (PMID 21669866)
- Ketamine inhibits the reaction [the compound results in increased phosphorylation of and results in increased activity of HRAS protein] (PMID 19540866)
- the compound results in increased phosphorylation of and results in increased activity of HRAS protein (PMID 19540866)
- TLR4 mutant form inhibits the reaction [the compound results in increased activity of HRAS protein] (PMID 19540866)
- [2-(3-benzoyl)-4-hydroxy-1,1-dioxo-2H-1,2-benzothiazine-2-yl-1-phenylethanone co-treated with the compound] results in decreased activity of HSD11B1 protein (PMID 27523796)
- 2-(3-benzoyl)-4-hydroxy-1,1-dioxo-2H-1,2-benzothiazine-2-yl-1-phenylethanone inhibits the reaction [the compound results in increased expression of HSD11B1 mRNA] (PMID 27523796)
- Carbenoxolone inhibits the reaction [the compound results in increased expression of HSD11B1 mRNA] (PMID 27523796)
- zinc protoporphyrin inhibits the reaction [2-(3-benzoyl)-4-hydroxy-1,1-dioxo-2H-1,2-benzothiazine-2-yl-1-phenylethanone inhibits the reaction [the compound results in increased expression of HSD11B1 mRNA]] (PMID 27523796)
- Cryptoxanthins inhibits the reaction [the compound results in decreased expression of HSF2 mRNA] (PMID 26686910)
- Vaticanol B inhibits the reaction [the compound affects the localization of HSP90B1 protein] (PMID 17475668)
- Dexamethasone inhibits the reaction [the compound results in decreased expression of HSPA12B mRNA] (PMID 38901789)
- Dexamethasone inhibits the reaction [the compound results in decreased expression of HSPA12B protein] (PMID 38901789)
- Dexmedetomidine inhibits the reaction [the compound results in decreased expression of HSPA12B mRNA] (PMID 38901789)
- Dexmedetomidine inhibits the reaction [the compound results in decreased expression of HSPA12B protein] (PMID 38901789)
- HSPA12B protein affects the reaction [Dexmedetomidine inhibits the reaction [the compound results in increased activity of MPO protein]] (PMID 38901789)
- HSPA12B protein affects the reaction [Dexmedetomidine inhibits the reaction [the compound results in increased expression of RELA mRNA]] (PMID 38901789)
- HSPA12B protein affects the reaction [Dexmedetomidine inhibits the reaction [the compound results in increased expression of TLR4 protein]] (PMID 38901789)
- HSPA12B protein affects the reaction [Dexmedetomidine inhibits the reaction [the compound results in increased expression of TNF protein]] (PMID 38901789)
- HSPA12B protein affects the reaction [Dexmedetomidine inhibits the reaction [the compound results in increased phosphorylation of RELA protein]] (PMID 38901789)
- HSPA12B protein inhibits the reaction [the compound results in increased activity of MPO protein] (PMID 38901789)
- HSPA12B protein inhibits the reaction [the compound results in increased expression of IL1B protein] (PMID 38901789)
- HSPA12B protein inhibits the reaction [the compound results in increased expression of RELA mRNA] (PMID 38901789)
- HSPA12B protein inhibits the reaction [the compound results in increased expression of TLR4 mRNA] (PMID 38901789)
- HSPA12B protein inhibits the reaction [the compound results in increased expression of TLR4 protein] (PMID 38901789)
- HSPA12B protein inhibits the reaction [the compound results in increased expression of TNF protein] (PMID 38901789)
- HSPA12B protein inhibits the reaction [the compound results in increased phosphorylation of RELA protein] (PMID 38901789)
- 4-phenylbutyric acid inhibits the reaction [the compound results in increased expression of HSPA5 protein] (PMID 28245985)
- Vaticanol B inhibits the reaction [the compound affects the localization of HSPA5 protein] (PMID 17475668)
- [Quercetin co-treated with the compound] results in decreased expression of HYAL1 mRNA (PMID 38823456)
- 1-(4-(1,1-dimethylheptyl)-2,6-dimethoxyphenyl)-3-methylcyclohexanol inhibits the reaction [the compound results in increased expression of ICAM1 protein] (PMID 22442067)
- chromium mesoporphyrin inhibits the reaction [Curcumin inhibits the reaction [the compound results in increased expression of ICAM1 protein]] (PMID 17973899)
- cobaltiprotoporphyrin inhibits the reaction [the compound results in increased expression of ICAM1 mRNA] (PMID 33049506)
- cordycepin inhibits the reaction [the compound results in increased expression of ICAM1 mRNA] (PMID 21607289)
- Curcumin inhibits the reaction [the compound results in increased expression of ICAM1 protein] (PMID 17973899)
- Dexamethasone inhibits the reaction [the compound results in increased expression of ICAM1 mRNA] (PMID 22185406)
- Fenofibrate inhibits the reaction [the compound results in increased expression of ICAM1 mRNA] (PMID 21300114)
- indirubin-3'-monoxime inhibits the reaction [the compound results in increased expression of ICAM1 protein] (PMID 21948866)
- indole-3-carbinol promotes the reaction [the compound results in increased expression of ICAM1 protein] (PMID 21948866)
- intybin inhibits the reaction [the compound results in increased expression of ICAM1 mRNA] (PMID 33684389)
- intybin inhibits the reaction [the compound results in increased expression of ICAM1 protein] (PMID 33684389)
- kukoamine B inhibits the reaction [the compound results in increased expression of ICAM1 protein] (PMID 25665611, 25667619)
- [the compound binds to and results in increased activity of TLR4 protein] which results in increased expression of ICAM1 protein (PMID 21097750)
- [the compound co-treated with indirubin-3'-monoxime] results in decreased expression of ICAM1 protein (PMID 21948866)
- [the compound co-treated with indole-3-carbinol] results in increased expression of ICAM1 protein (PMID 21948866)
- notoginsenoside R1 inhibits the reaction [the compound results in increased expression of ICAM1 mRNA] (PMID 25472953)
- notoginsenoside R1 inhibits the reaction [the compound results in increased expression of ICAM1 protein] (PMID 23170834)
- Particulate Matter analog inhibits the reaction [the compound results in increased expression of ICAM1 protein] (PMID 16890772)
- pirinixic acid inhibits the reaction [the compound results in increased expression of ICAM1 mRNA] (PMID 21300114)
- Quercetin inhibits the reaction [the compound results in increased expression of ICAM1 mRNA] (PMID 22185406)
- Resveratrol inhibits the reaction [the compound results in increased expression of ICAM1 protein] (PMID 19279313)
- Resveratrol inhibits the reaction [the compound results in increased secretion of ICAM1 protein] (PMID 22118570)
- sodium arsenite promotes the reaction [the compound results in increased expression of ICAM1 mRNA] (PMID 30635848)
- [sodium arsenite results in increased abundance of Arsenic] inhibits the reaction [the compound results in increased expression of ICAM1 mRNA] (PMID 33049506)
- tepoxalin inhibits the reaction [the compound results in increased expression of ICAM1 mRNA] (PMID 8566054)
- Tetrachlorodibenzodioxin promotes the reaction [[the compound binds to and results in increased activity of TLR4 protein] which results in increased expression of ICAM1 protein] (PMID 21097750)
- tocotrienol, delta inhibits the reaction [the compound results in increased expression of ICAM1 mRNA] (PMID 22185406)
- Vehicle Emissions analog inhibits the reaction [the compound results in increased expression of ICAM1 protein] (PMID 16890772)
- zinc protoporphyrin inhibits the reaction [the compound results in increased expression of ICAM1 mRNA] (PMID 33049506)
- methyldithiocarbamate promotes the reaction [the compound results in increased expression of IDH1 mRNA] (PMID 19339665)
- 3-(4-chlorophenylselanyl)-1-methyl-1H-indole inhibits the reaction [the compound results in increased expression of IDO1 mRNA] (PMID 33038329)
- the compound affects the susceptibility to [indirubin-3'-monoxime results in increased expression of IDO1 protein] (PMID 21948866)
- the compound affects the susceptibility to [indole-3-carbinol results in increased expression of IDO1 mRNA] (PMID 21948866)
- [[the compound binds to and results in increased activity of TLR4 protein] which co-treated with Tetrachlorodibenzodioxin] results in increased expression of IDO1 mRNA (PMID 21097750)
- the compound affects the susceptibility to [indirubin-3'-monoxime results in increased expression of IDO2 protein] (PMID 21948866)
- the compound affects the susceptibility to [indole-3-carbinol results in increased expression of IDO2 mRNA] (PMID 21948866)
- [[the compound binds to and results in increased activity of TLR4 protein] which co-treated with Tetrachlorodibenzodioxin] results in increased expression of IDO2 mRNA (PMID 21097750)
- genipin inhibits the reaction [the compound results in increased expression of IFI202B protein] (PMID 22687549)
- methyldithiocarbamate inhibits the reaction [the compound affects the expression of IFI202B mRNA] (PMID 24056979)
- (+)-JQ1 compound inhibits the reaction [the compound results in increased expression of IFI203 mRNA] (PMID 25890327)
- methyldithiocarbamate inhibits the reaction [the compound affects the expression of IFI203 mRNA] (PMID 24056979)
- methyldithiocarbamate inhibits the reaction [the compound affects the expression of IFI204 mRNA] (PMID 24056979)
- methyldithiocarbamate inhibits the reaction [the compound affects the expression of IFI205 mRNA] (PMID 24056979)
- genipin inhibits the reaction [the compound results in increased expression of IFI35 mRNA] (PMID 22687549)
- genipin inhibits the reaction [the compound results in increased expression of IFI44 mRNA] (PMID 22687549)
- methyldithiocarbamate inhibits the reaction [the compound affects the expression of IFI47 mRNA] (PMID 24056979)
- genipin inhibits the reaction [the compound results in increased expression of IFIH1 mRNA] (PMID 22687549)
- methyldithiocarbamate inhibits the reaction [the compound affects the expression of IFIH1 mRNA] (PMID 24056979)
- (+)-JQ1 compound inhibits the reaction [the compound results in increased expression of IFIT1 mRNA] (PMID 25890327)
- methyldithiocarbamate inhibits the reaction [the compound affects the expression of IFIT1 mRNA] (PMID 24056979)
- (+)-JQ1 compound inhibits the reaction [the compound results in increased expression of IFIT2 mRNA] (PMID 25890327)
- methyldithiocarbamate inhibits the reaction [the compound affects the expression of IFIT2 mRNA] (PMID 24056979)
- genipin inhibits the reaction [the compound results in increased expression of IFIT3 mRNA] (PMID 22687549)
- methyldithiocarbamate inhibits the reaction [the compound affects the expression of IFIT3 mRNA] (PMID 24056979)
- methyldithiocarbamate inhibits the reaction [the compound results in increased expression of IFNA2 mRNA] (PMID 24056979)
- methyldithiocarbamate inhibits the reaction [the compound results in increased expression of IFNA9 mRNA] (PMID 24056979)
- IFNAR1 protein affects the reaction [the compound results in increased activity of STAT3 protein] (PMID 21586572)
- 4-hydroxy-2-nonenal inhibits the reaction [the compound results in increased expression of IFNB1 mRNA] (PMID 19627980)
- 4-hydroxy-2-nonenal inhibits the reaction [the compound results in increased expression of IFNB1 protein] (PMID 19627980)
- 4-octylphenol inhibits the reaction [the compound results in increased expression of IFNB1 mRNA] (PMID 18177342)
- alachlor inhibits the reaction [the compound results in increased expression of IFNB1 mRNA] (PMID 15907790, 18177342)
- alachlor inhibits the reaction [the compound results in increased expression of IFNB1 protein] (PMID 15907790)
- apigenin-6,8-di-C-glycopyranoside inhibits the reaction [the compound results in increased secretion of IFNB1 protein] (PMID 31350693)
- Arsenic Trioxide inhibits the reaction [the compound results in increased expression of IFNB1 mRNA] (PMID 23106696)
- Arsenic Trioxide inhibits the reaction [the compound results in increased expression of IFNB1 protein] (PMID 23106696)
- Atrazine inhibits the reaction [the compound results in increased expression of IFNB1 mRNA] (PMID 18177342)
- Benomyl inhibits the reaction [the compound results in increased expression of IFNB1 mRNA] (PMID 18177342)
- bisphenol A inhibits the reaction [the compound results in increased expression of IFNB1 mRNA] (PMID 18177342)
- Carbaryl inhibits the reaction [the compound results in increased expression of IFNB1 mRNA] (PMID 15907790, 18177342)
- Carbaryl inhibits the reaction [the compound results in increased expression of IFNB1 protein] (PMID 15907790)
- chaetoglobosins inhibits the reaction [the compound results in increased expression of IFNB1 mRNA] (PMID 33285210)
- Chlordecone inhibits the reaction [the compound results in increased expression of IFNB1 mRNA] (PMID 18177342)
- cinnamaldehyde inhibits the reaction [the compound results in increased expression of IFNB1 mRNA] (PMID 17920563)
- cirsimarin inhibits the reaction [the compound results in increased secretion of IFNB1 mRNA] (PMID 30053449)
- cobaltiprotoporphyrin inhibits the reaction [Ethanol promotes the reaction [the compound results in increased expression of IFNB1 mRNA]] (PMID 20861358)
- cobaltiprotoporphyrin inhibits the reaction [the compound results in increased expression of IFNB1 mRNA] (PMID 20861358)
- cudratricusxanthone A inhibits the reaction [the compound results in increased secretion of IFNB1 protein] (PMID 31350693)
- deoxynivalenol promotes the reaction [the compound results in increased expression of IFNB1 mRNA] (PMID 14644621)
- Dexamethasone inhibits the reaction [[IFNB1 protein co-treated with the compound] results in increased abundance of Nitric Oxide] (PMID 22185406)
- Dicofol inhibits the reaction [the compound results in increased expression of IFNB1 mRNA] (PMID 18177342)
- diethyl phthalate inhibits the reaction [the compound results in increased expression of IFNB1 mRNA] (PMID 18177342)
- Ethanol inhibits the reaction [the compound results in increased expression of IFNB1 mRNA] (PMID 20861358)
- ethyl N-allyl-N-(2-methyl-3-(4-(4-amidinophenoxycarbonyl)phenyl)propenoyl)aminoacetate methanesulfonate inhibits the reaction [the compound results in increased expression of IFNB1 mRNA] (PMID 20023007)
- IFNB1 protein affects the reaction [the compound results in increased expression of IL6 mRNA] (PMID 18323514)
- IFNB1 protein affects the reaction [the compound results in increased expression of NOS2 mRNA] (PMID 18323514)
- IFNB1 protein affects the reaction [the compound results in increased phosphorylation of STAT1 protein] (PMID 18323514)
- [IFNB1 protein co-treated with the compound] results in increased abundance of Nitric Oxide (PMID 22185406)
- [the compound binds to and results in increased activity of TLR4 protein] which results in increased expression of IFNB1 mRNA (PMID 20861358)
- the compound inhibits the reaction [the compound results in increased expression of IFNB1 mRNA] (PMID 25780039)
- [the compound results in increased activity of TLR4 protein] which results in increased expression of IFNB1 mRNA (PMID 20861358)
- Luteolin inhibits the reaction [the compound results in increased expression of IFNB1 mRNA] (PMID 19426678)
- Malathion inhibits the reaction [the compound results in increased expression of IFNB1 mRNA] (PMID 18177342)
- MAPKAPK2 protein affects the reaction [the compound results in increased expression of IFNB1 mRNA] (PMID 21586572)
- MAPKAPK3 protein affects the reaction [MAPKAPK2 protein affects the reaction [the compound results in increased expression of IFNB1 mRNA]] (PMID 21586572)
- Methoxychlor inhibits the reaction [the compound results in increased expression of IFNB1 mRNA] (PMID 18177342)
- methyldithiocarbamate promotes the reaction [the compound results in increased expression of IFNB1 mRNA] (PMID 24056979)
- nonylphenol inhibits the reaction [the compound results in increased expression of IFNB1 mRNA] (PMID 18177342)
- octachlorostyrene inhibits the reaction [the compound results in increased expression of IFNB1 mRNA] (PMID 18177342)
- Pentachlorophenol inhibits the reaction [the compound results in increased expression of IFNB1 mRNA] (PMID 18177342)
- pitavastatin inhibits the reaction [the compound results in increased expression of IFNB1 mRNA] (PMID 18323514)
- Pravastatin inhibits the reaction [the compound results in increased expression of IFNB1 mRNA] (PMID 18323514)
- Quercetin inhibits the reaction [[IFNB1 protein co-treated with the compound] results in increased abundance of Nitric Oxide] (PMID 22185406)
- [resiquimod co-treated with the compound] results in increased expression of IFNB1 mRNA (PMID 15851485)
- Resveratrol inhibits the reaction [the compound results in increased expression of IFNB1 mRNA] (PMID 16116226)
- scolymoside inhibits the reaction [the compound results in increased secretion of IFNB1 protein] (PMID 31350693)
- Simazine inhibits the reaction [the compound results in increased expression of IFNB1 mRNA] (PMID 18177342)
- sodium arsenite inhibits the reaction [the compound results in increased secretion of IFNB1 protein] (PMID 30726814)
- Sodium Selenite inhibits the reaction [the compound results in increased expression of IFNB1 mRNA] (PMID 18279804)
- tocotrienol, delta inhibits the reaction [[IFNB1 protein co-treated with the compound] results in increased abundance of Nitric Oxide] (PMID 22185406)
- trametinib promotes the reaction [the compound results in increased expression of IFNB1 mRNA] (PMID 25780039)
- Ziram inhibits the reaction [the compound results in increased expression of IFNB1 mRNA] (PMID 18177342)
- 17-hydroxy-4,7,10,13,15,19-docosahexaenoic acid inhibits the reaction [the compound results in increased secretion of IFNG protein] (PMID 21724996)
- 1-(beta-naphthylmethyl)-6,7-dihydroxy-1,2,3,4-tetra-hydroisoquinoline inhibits the reaction [[the compound co-treated with IFNG protein] results in increased activity of RELA protein] (PMID 11961057)
- 1-(beta-naphthylmethyl)-6,7-dihydroxy-1,2,3,4-tetra-hydroisoquinoline inhibits the reaction [[the compound co-treated with IFNG protein] results in increased expression of NOS2 mRNA] (PMID 11961057)
- 1-naphthylethyl-6,7-dihydroxy-1,2,3,4-tetrahydroisoquinoline inhibits the reaction [[the compound co-treated with IFNG protein] results in increased expression of NOS2 mRNA] (PMID 12527339)
- 1-naphthylethyl-6,7-dihydroxy-1,2,3,4-tetrahydroisoquinoline inhibits the reaction [[the compound co-treated with IFNG protein] results in increased expression of TNF mRNA] (PMID 12527339)
- 2-chloro-5-nitrobenzanilide inhibits the reaction [Ursolic Acid inhibits the reaction [[IFNG protein co-treated with the compound] results in decreased expression of PPARG protein]] (PMID 37019307)
- 2-chloro-5-nitrobenzanilide inhibits the reaction [Ursolic Acid inhibits the reaction [[IFNG protein co-treated with the compound] results in increased expression of MMP2 mRNA]] (PMID 37019307)
- 2-chloro-5-nitrobenzanilide inhibits the reaction [Ursolic Acid inhibits the reaction [[IFNG protein co-treated with the compound] results in increased expression of MMP2 protein]] (PMID 37019307)
- 2-chloro-5-nitrobenzanilide inhibits the reaction [Ursolic Acid inhibits the reaction [[IFNG protein co-treated with the compound] results in increased expression of MMP9 mRNA]] (PMID 37019307)
- 2-chloro-5-nitrobenzanilide inhibits the reaction [Ursolic Acid inhibits the reaction [[IFNG protein co-treated with the compound] results in increased expression of MMP9 protein]] (PMID 37019307)
- 2-chloro-5-nitrobenzanilide promotes the reaction [Ursolic Acid inhibits the reaction [[IFNG protein co-treated with the compound] results in decreased expression of TIMP1 mRNA]] (PMID 37019307)
- 2-chloro-5-nitrobenzanilide promotes the reaction [Ursolic Acid inhibits the reaction [[IFNG protein co-treated with the compound] results in decreased expression of TIMP1 protein]] (PMID 37019307)
- 4,4'-Diisothiocyanostilbene-2,2'-Disulfonic Acid inhibits the reaction [[the compound co-treated with IFNG protein] results in increased expression of IL12B protein] (PMID 11907163)
- 4-(4-fluorophenyl)-2-(4-hydroxyphenyl)-5-(4-pyridyl)imidazole inhibits the reaction [the compound results in increased expression of IFNG mRNA] (PMID 16880258)
- 4-cresol sulfate inhibits the reaction [[the compound co-treated with IFNG protein] results in increased expression of IL12B protein] (PMID 26784855)
- 6-hydroxy-5-((p- sulfophenyl)azo)-2-naphthalenesulfonic acid disodium salt inhibits the reaction [the compound results in increased secretion of IFNG protein] (PMID 23287708)
- 7,14-dihydroxydocosa-4,8,10,12,16,19-hexaenoic acid inhibits the reaction [the compound results in increased expression of IFNG protein] (PMID 24038091)
- Acetylcysteine inhibits the reaction [the compound results in increased expression of IFNG protein] (PMID 15004186)
- Acetylmuramyl-Alanyl-Isoglutamine promotes the reaction [the compound results in increased expression of IFNG protein] (PMID 19897531)
- adefovir dipivoxil inhibits the reaction [[the compound co-treated with IFNG protein] results in increased activity of NOS2 protein] (PMID 9354585)
- adefovir dipivoxil inhibits the reaction [[the compound co-treated with IFNG protein] results in increased expression of NOS2 mRNA] (PMID 9354585)
- adefovir dipivoxil inhibits the reaction [[the compound co-treated with IFNG protein] results in increased expression of NOS2 protein] (PMID 9354585)
- alismol inhibits the reaction [[the compound co-treated with IFNG protein] results in increased expression of NOS2 mRNA] (PMID 10549876)
- alisol B monoacetate inhibits the reaction [[the compound co-treated with IFNG protein] results in increased expression of NOS2 mRNA] (PMID 10549876)
- Aminosalicylic Acids inhibits the reaction [[the compound co-treated with IFNG protein] results in increased abundance of Nitric Oxide] (PMID 11529938)
- Aminosalicylic Acids inhibits the reaction [[the compound co-treated with IFNG protein] results in increased expression of IL12B protein] (PMID 11529938)
- apilimod inhibits the reaction [[IFNG protein co-treated with the compound] results in increased secretion of IL12B protein] (PMID 23890009)
- aristolochic acid I inhibits the reaction [[the compound co-treated with IFNG protein] affects the localization of NOS2 protein modified form] (PMID 24412304)
- aristolochic acid I inhibits the reaction [[the compound co-treated with IFNG protein] affects the localization of RELA protein] (PMID 24412304)
- aristolochic acid I inhibits the reaction [[the compound co-treated with IFNG protein] results in increased abundance of Nitric Oxide] (PMID 24412304)
- aristolochic acid I inhibits the reaction [[the compound co-treated with IFNG protein] results in increased abundance of Nitrites] (PMID 24412304)
- aristolochic acid I inhibits the reaction [[the compound co-treated with IFNG protein] results in increased expression of IRF1 mRNA] (PMID 24412304)
- aristolochic acid I inhibits the reaction [[the compound co-treated with IFNG protein] results in increased expression of IRF1 protein] (PMID 24412304)
- aristolochic acid I inhibits the reaction [[the compound co-treated with IFNG protein] results in increased expression of NOS2 mRNA] (PMID 24412304)
- aristolochic acid I inhibits the reaction [[the compound co-treated with IFNG protein] results in increased expression of NOS2 protein] (PMID 24412304)
- aristolochic acid I inhibits the reaction [[the compound co-treated with IFNG protein] results in increased phosphorylation of NFKBIA protein] (PMID 24412304)
- Benzene promotes the reaction [[the compound co-treated with IFNG protein] results in increased chemical synthesis of Nitric Oxide] (PMID 8193360)
- beta-amyrin inhibits the reaction [[the compound co-treated with IFNG protein] results in increased expression of IL1B mRNA] (PMID 29501766)
- beta-amyrin inhibits the reaction [[the compound co-treated with IFNG protein] results in increased expression of IL1B protein] (PMID 29501766)
- beta-amyrin inhibits the reaction [[the compound co-treated with IFNG protein] results in increased expression of IL6 mRNA] (PMID 29501766)
- beta-amyrin inhibits the reaction [[the compound co-treated with IFNG protein] results in increased expression of IL6 protein] (PMID 29501766)
- beta-amyrin inhibits the reaction [[the compound co-treated with IFNG protein] results in increased expression of NOS2 mRNA] (PMID 29501766)
- beta-amyrin inhibits the reaction [[the compound co-treated with IFNG protein] results in increased expression of PTGS2 mRNA] (PMID 29501766)
- beta-amyrin inhibits the reaction [[the compound co-treated with IFNG protein] results in increased expression of TNF mRNA] (PMID 29501766)
- beta-amyrin inhibits the reaction [[the compound co-treated with IFNG protein] results in increased expression of TNF protein] (PMID 29501766)
- bisphenol A affects the reaction [[the compound co-treated with IFNG protein] results in increased expression of TNF mRNA] (PMID 29718165)
- [bisphenol A affects the susceptibility to [the compound co-treated with IFNG protein]] which results in decreased expression of IL1B mRNA (PMID 29718165)
- [bisphenol A affects the susceptibility to [the compound co-treated with IFNG protein]] which results in decreased expression of MARCO mRNA (PMID 29718165)
- [bisphenol A affects the susceptibility to [the compound co-treated with IFNG protein]] which results in decreased expression of MMP9 mRNA (PMID 29718165)
- [bisphenol A affects the susceptibility to [the compound co-treated with IFNG protein]] which results in decreased expression of NOS2 mRNA (PMID 29718165)
- [bisphenol A affects the susceptibility to [the compound co-treated with IFNG protein]] which results in increased expression of IL6 mRNA (PMID 29718165)
- [bisphenol A affects the susceptibility to [the compound co-treated with IFNG protein]] which results in increased expression of TNF mRNA (PMID 29718165)
- bisphenol A inhibits the reaction [[the compound co-treated with IFNG protein] results in increased expression of IL1B mRNA] (PMID 29718165)
- bisphenol A inhibits the reaction [[the compound co-treated with IFNG protein] results in increased expression of MARCO mRNA] (PMID 29718165)
- bisphenol A inhibits the reaction [[the compound co-treated with IFNG protein] results in increased expression of MMP9 mRNA] (PMID 29718165)
- bisphenol A inhibits the reaction [[the compound co-treated with IFNG protein] results in increased expression of NOS2 mRNA] (PMID 29718165)
- bisphenol A promotes the reaction [[the compound co-treated with IFNG protein] results in increased expression of and results in increased secretion of IL6 protein] (PMID 29718165)
- bisphenol A promotes the reaction [[the compound co-treated with IFNG protein] results in increased expression of and results in increased secretion of TNF protein] (PMID 29718165)
- bisphenol A promotes the reaction [[the compound co-treated with IFNG protein] results in increased expression of IL6 mRNA] (PMID 29718165)
- Carbon Monoxide inhibits the reaction [IFNG protein promotes the reaction [the compound results in increased expression of IL12B protein]] (PMID 16365149)
- catalpol inhibits the reaction [[the compound co-treated with IFNG protein] results in increased activity of NOS2 protein] (PMID 23164921)
- catalpol inhibits the reaction [[the compound co-treated with IFNG protein] results in increased chemical synthesis of Nitric Oxide] (PMID 23164921)
- catalpol inhibits the reaction [[the compound co-treated with IFNG protein] results in increased chemical synthesis of Reactive Oxygen Species] (PMID 23164921)
- catalpol inhibits the reaction [[the compound co-treated with IFNG protein] results in increased expression of NOS2 mRNA] (PMID 23164921)
- catalpol inhibits the reaction [[the compound co-treated with IFNG protein] results in increased expression of PTGS2 mRNA] (PMID 23164921)
- catalpol inhibits the reaction [[the compound co-treated with IFNG protein] results in increased expression of TLR4 mRNA] (PMID 23164921)
- catalpol results in decreased susceptibility to [the compound co-treated with IFNG protein] (PMID 23164921)
- chlorophyllin inhibits the reaction [the compound results in increased expression of IFNG mRNA] (PMID 16275627)
- Cholera Toxin inhibits the reaction [the compound results in increased expression of IFNG protein] (PMID 9927516)
- chromous chloride inhibits the reaction [[IFNG protein co-treated with the compound] promotes the reaction [NOS2 protein results in increased chemical synthesis of Nitric Oxide]] (PMID 8975779)

Compound: Lipopolysaccharides (MeSH D008070)
